Fer
Organism: Mus musculus
Protein name: Tyrosine-protein kinase Fer

Ligands in cell-cell communication lists:
- Ctnnb1 (Catenin beta-1): listed by Ding 2016